Pathway figure: Proteins modified by lysine methylation from the PhosphoSitePlus database were mapped onto the Kyoto Encyclopedia of Genes and Genomes (KEGG) prostate cancer pathway
Paper: Nonhistone Lysine Methylation in the Regulation of Cancer Pathways. Scott M. Carlson, et al. Cold Spring Harb Perspect Med. 2016 Nov;6(11):a026435. PMC5088510, F3
Candidate Homo sapiens genes, from OCR of the figure and alias matching: PTEN, PDK1, CDK2, MDM2, GRB2, CTNNB1, CCND1, MTOR, BCL2, SRD5A2, AR

Caption: Proteins modified by lysine methylation from the PhosphoSitePlus database were mapped onto the Kyoto Encyclopedia of Genes and Genomes (KEGG) prostate cancer pathway. The figure shows a simplified pathway diagram; methylated proteins are indicated by a star.
